Organism: Homo sapiens
Source: UniProt tissue, tissue

Members (8):
- ADAMTSL3, EIF6, FAM72A, FER, LEF1, REG4, SLC5A8, VWA2

Category: Normal colon